MATR3: innate immunity interactions
Curated in InnateDB. Organism: Homo sapiens.

EED interacts with MATR3 (physical association). anti bait coimmunoprecipitation, epithelial cell, prostate gland, PMID 24457600; affinity chromatography technology, PMID 24457600
MATR3 interacts with CDK2 (physical association). coimmunoprecipitation, embryonic stem cell line, PMID 21319273; affinity chromatography technology, PMID 21319273